4alpha-carboxy-ergosta-7,24(241)-dien-3beta-ol (cpd23631) in ModelSEED biochemistry

formula C29H45O3, charge -1, mass 442.0; SMILES C=C(CC[C@@H](C)[C@H]1CC[C@H]2C3=CC[C@H]4[C@H](C(=O)[O-])[C@@H](O)CC[C@]4(C)[C@H]3CC[C@]12C)C(C)C; InChIKey URESBFJPXATWDO-QFCGGAEGSA-M

Synonyms: (3beta,4alpha,5alpha)-3-hydroxyergosta-7,24(28)-diene-4-carboxylate; 3beta-hydroxy-5alpha-ergosta-7,24(28)-diene-4alpha-carboxylate; 4alpha-carboxy-ergosta-7,24(24(1))-dien-3beta-ol; 4alpha-carboxylato-ergosta-7,24(24(1))-dien-3beta-ol

MetaCyc CPD-12909; ChEBI 142850

Formed in:
- NADH + O2 + 4alpha-formyl-ergosta-7,24(241)-dien-3beta-ol + FERRICYTOCHROME-B5 <=> H2O + NAD + 4alpha-carboxy-ergosta-7,24(241)-dien-3beta-ol + FERROCYTOCHROME-B5 (rxn22243, EC 1.14.13.-)
- 3 O2 + 5 H+ + 24-Methylene lophenol + 6 FERROCYTOCHROME-B5 <=> 4 H2O + 4alpha-carboxy-ergosta-7,24(241)-dien-3beta-ol + 6 FERRICYTOCHROME-B5 (rxn41425, EC 1.14.18.M4)
- O2 + H+ + 4alpha-formyl-ergosta-7,24(241)-dien-3beta-ol + 2 FERROCYTOCHROME-B5 <=> H2O + 4alpha-carboxy-ergosta-7,24(241)-dien-3beta-ol + 2 FERRICYTOCHROME-B5 (rxn47124)
- 3 O2 + 5 H+ + 24-Methylene lophenol + 6 Fe(II)-[cytochrome b5] <=> 4 H2O + 4alpha-carboxy-ergosta-7,24(241)-dien-3beta-ol + 6 Fe(III)-[cytochrome b5] (rxn54565)
- O2 + H+ + 4alpha-formyl-ergosta-7,24(241)-dien-3beta-ol + 2 Fe(II)-[cytochrome b5] <=> H2O + 4alpha-carboxy-ergosta-7,24(241)-dien-3beta-ol + 2 Fe(III)-[cytochrome b5] (rxn54568)
Consumed in:
- NAD + 4alpha-carboxy-ergosta-7,24(241)-dien-3beta-ol <=> NADH + CO2 + episterone (rxn22244, EC 1.1.1.-)